Tofenacin hydrochloride (USAN)
KEGG drug D06175

## Properties
Formula: C17H21NO. HCl
Exact mass: 291.1390
Mol weight: 291.81

## Efficacy
Antidepressant

## Pathways of the targets
Neuroactive ligand-receptor interaction (hsa04080)
Cholinergic synapse (hsa04725)

## Classification
Target-based classification of drugs > G Protein-coupled receptors > Rhodopsin family > Acetylcholine (muscarinic) > CHRM

## Cross-references
CAS: 10488-36-5
PubChem: 47207833
LigandBox: D06175
J-GLOBAL: J220.396K
